Relations of Homo sapiens PADI1 in Comparative Toxicogenomics Database, through Pathway Commons
This database curates links between chemicals and genes. Its gene-to-gene pairs are inferred by rule, often only because both genes are linked to the same chemical, so the cited papers may not show a direct effect.

PADI1 has its expression controlled by EGF [PMID 24758408]; TGFB1 [PMID 30165855].
PADI1 is affected by 17beta-estradiol [PMID 14664709, 15289156, 24758408, 26879975, 26945725, 30165855 and 1 more]; 2,3,7,8-tetrachlorodibenzodioxine [PMID 23152189]; Aflatoxin B2 alpha [PMID 30157460]; Lactic Acid [PMID 30851411]; N(alpha)-methyl-L-tryptophan [PMID 31054353]; Resveratrol [PMID 23557933]; aflatoxin B1 [PMID 27153756]; aristolochic acid A [PMID 33212167]; atrazine [PMID 22378314]; benzo[a]pyrene [PMID 22316170, 27901495, 30157460]; bisphenol A [PMID 31601247, 31715268, 32156529]; cisplatin [PMID 27392435]; diazinon [PMID 22964155]; propanal [PMID 26079696]; sodium arsenite [PMID 34032870]; valproic acid [PMID 29154799].